MNXR202970: reaction in the MetaNetX namespace

Reaction: cholate (MNXM1371683) + L-arginine (MNXM739527) = L-arginocholate (MNXM1410632) + H2O (WATER)
Mass and charge balanced.

The same reaction in each source database:
- Rhea 79111: cholate + L-arginine = L-arginocholate + H2O
